FOXRED1 (FAD-dependent oxidoreductase domain containing 1)
Signalling relations curated in SPIKE. Organism: Homo sapiens.

- Interacts with: EXOSC10 (Y2H) [PMID 15231747, 17145710]